Reactions and enzymes of one metabolic pathway
1. D-glucose + NADP+ = D-glucono-1,5-lactone + NADPH + H+
   enzyme: glucose 1-dehydrogenase (NADP+) (EC 1.1.1.119) [Homo sapiens DHDH; Mus musculus Dhdh]; D-xylose 1-dehydrogenase (NADP+, D-xylono-1,5-lactone-forming) (EC 1.1.1.179) [Homo sapiens DHDH; Mus musculus Dhdh]; aldose 1-dehydrogenase [NAD(P)+] (EC 1.1.1.359); glucose/galactose 1-dehydrogenase (EC 1.1.1.360); D-xylose 1-dehydrogenase (NADP+, D-xylono-1,4-lactone-forming) (EC 1.1.1.424); glucose 1-dehydrogenase [NAD(P)+] (EC 1.1.1.47) [Homo sapiens H6PD; Mus musculus H6pd; Escherichia coli K-12 ygfF; Bacillus subtilis subsp. subtilis str. 168 ycdF, gdh]; trans-1,2-dihydrobenzene-1,2-diol dehydrogenase (EC 1.3.1.20) [Homo sapiens AKR1C1, AKR1C2, DHDH; Mus musculus Dhdh]
   note: NAD+ (see R01520); natural substrates
   ids: KEGG R01521,R07147; MetaCyc GLUCOSE-1-DEHYDROGENASE-NADP+-RXN,GLUCOSE-1-DEHYDROGENASE-RXN; SABIO-RK 1690,7782; BRENDA BR29184,BS355808
2. pyruvate + CoA + oxidized ferredoxin = acetyl-CoA + CO2 + reduced ferredoxin + 2 H+
   enzyme: pyruvate synthase (EC 1.2.7.1); 2-oxoacid oxidoreductase (ferredoxin) (EC 1.2.7.11); 3-methyl-2-oxobutanoate dehydrogenase (ferredoxin) (EC 1.2.7.7)
   note: natural substrates, generic, protein
   ids: KEGG R01196; MetaCyc PYRUFLAVREDUCT-RXN; BRENDA BR29433
3. D-glyceraldehyde + H2O + acceptor = D-glycerate + reduced acceptor
   enzyme: glyceraldehyde dehydrogenase (FAD-containing) (EC 1.2.99.8)
   note: natural substrates, generic
   ids: MetaCyc GLYCERALDEHYDE-DEHYDRO-RXN; BRENDA BR50390
4. D-glucono-1,5-lactone + H2O = D-gluconate
   enzyme: gluconolactonase (EC 3.1.1.17) [Homo sapiens RGN; Mus musculus Rgn]; dihydrocoumarin hydrolase (EC 3.1.1.35)
   note: natural substrates
   ids: KEGG R01519; MetaCyc GLUCONOLACT-RXN; BRENDA BR10647
5. ATP + D-glycerate = ADP + 2-phospho-D-glycerate
   enzyme: glycerate 2-kinase (EC 2.7.1.165) [Escherichia coli K-12 garK]
   note: natural substrates
   ids: KEGG R08572; MetaCyc GKI-RXN; SABIO-RK 11393; BRENDA BR48991
6. D-gluconate = 2-dehydro-3-deoxy-D-gluconate + H2O
   enzyme: gluconate/galactonate dehydratase (EC 4.2.1.140); gluconate dehydratase (EC 4.2.1.39); xylonate dehydratase (EC 4.2.1.82) [Escherichia coli K-12 yagF, yjhG]; dihydroxy-acid dehydratase (EC 4.2.1.9) [Saccharomyces cerevisiae S288C ILV3; Escherichia coli K-12 ilvD; Arabidopsis thaliana DHAD; Bacillus subtilis subsp. subtilis str. 168 ilvD]
   note: natural substrates
   ids: KEGG R01538; MetaCyc GLUCONATE-DEHYDRATASE-RXN; SABIO-RK 1703; BRENDA BR418
7. 2-phospho-D-glycerate = phosphoenolpyruvate + H2O
   enzyme: phosphopyruvate hydratase (EC 4.2.1.11) [Homo sapiens ENO4, ENO1, ENO3, ENO2; Mus musculus Eno4, Eno1, Eno3, Eno2; Saccharomyces cerevisiae S288C ENO1, ENO2, ERR1, ERR2, ERR3; Escherichia coli K-12 eno; Arabidopsis thaliana ENO1, ENO2, ENO3; Bacillus subtilis subsp. subtilis str. 168 eno]
   note: natural substrates
   ids: KEGG R00658; MetaCyc 2PGADEHYDRAT-RXN; SABIO-RK 8; BRENDA BR3384
8. 2-dehydro-3-deoxy-D-gluconate = pyruvate + D-glyceraldehyde
   enzyme: 2-dehydro-3-deoxy-phosphogluconate aldolase (EC 4.1.2.14) [Escherichia coli K-12 eda; Bacillus subtilis subsp. subtilis str. 168 kdgA]; 2-dehydro-3-deoxyglucarate aldolase (EC 4.1.2.20) [Escherichia coli K-12 garL]; 2-dehydro-3-deoxy-D-gluconate aldolase (EC 4.1.2.51) [Escherichia coli K-12 yagE]; 2-dehydro-3-deoxy-phosphogluconate/2-dehydro-3-deoxy-6-phosphogalactonate aldolase (EC 4.1.2.55)
   note: natural substrates
   ids: KEGG R08570; MetaCyc DHDOGALDOL-RXN; SABIO-RK 13633,7075,7705; BRENDA BR50471,BS416127,BS421265
9. ATP + pyruvate = ADP + phosphoenolpyruvate
   enzyme: pyruvate kinase (EC 2.7.1.40) [Homo sapiens PKM, PKLR; Mus musculus Pkm, Pklr; Saccharomyces cerevisiae S288C CDC19, PYK2; Escherichia coli K-12 pykF, pykA; Arabidopsis thaliana At4g26390, PKP1, PKP2, PKP3, PKP4; Bacillus subtilis subsp. subtilis str. 168 pyk]
   note: natural substrates
   ids: KEGG R00200; MetaCyc PEPDEPHOS-RXN; SABIO-RK 9; BRENDA BR47778
Gene names in square brackets are Swiss-Prot proteins with that EC number.

Pathway: Entner-Doudoroff pathway II (non-phosphorylative) (MetaCyc pathway; reactions matched in BKMS-react)